fusatinic acid biosynthetic gene cluster (FunBGCs FBGC00612)

Organism: Fusarium pseudograminearum CS3096
Core enzymes: none

Genes, in cluster order
- FCK4 (490 aa, -): alcohol acetyltransferase FCK4
- FCK1 (FPSE_06372; EKJ73454.1; 487 aa, +): adenylate isopentenyltransferase/phosphoribohydrolase FCK1
- FCK2 (551 aa, +): cytochrome P450 monooxygenase FCK2
- FCK3 (FPSE_06371; EKJ73453.1; 394 aa, +): glycosyltransferase FCK3

References: PMID 28802024, doi:10.1111/mpp.12593